Type: protein
Organism: Homo sapiens

Curated causal relations that act on it:
1. YAP1 (Transcriptional coactivator YAP1) increases the expression of [this protein] by transcriptional regulation (indirect).
  Evidence (PMID 23038772; Homo sapiens, myoblast, satellite cell, muscle, skeletal muscle): In our analysis bmp4 (bone morphogenetic protein 4) and [this protein] ([this protein]) increased their expression in response to hyap1 s127a overexpression.

Regulated entity: FSTL3
Identifier: O95633
Protein name: Follistatin-related protein 3